MNXR177544: RXN-9676.c

Reaction: D-phenylalanyl-[gramicidin-S synthetase] + diphosphate + H(+) + AMP = ATP + NRPS-PCP-Proteins + L-phenylalanine
Mass and charge balanced.

The same reaction in each source database:
- ModelSEED rxn25764 (RXN-9676.c): ATP + L-Phenylalanine + NRPS-PCP-Proteins = PPi + AMP + (3R)-3-amino-4-phenylbutan-2-one-[NRPS-pcp]
